Pathway: L-histidine biosynthesis
Organism: Escherichia fergusonii (strain ATCC 35469 / DSM 13698 / CCUG 18766 / IAM 14443 / JCM 21226 / LMG 7866 / NBRC 102419 / NCTC 12128 / CDC 0568-73)

Class: Amino-acid biosynthesis

Sub-pathway: L-histidine from 5-phospho-alpha-D-ribose 1-diphosphate
Step 1 of 9: ATP phosphoribosyltransferase, gene hisG (EFER_2102), UniProt B7LUF0, EC 2.4.2.17
  1-(5-phospho-beta-D-ribosyl)-ATP + diphosphate = 5-phospho-alpha-D-ribose 1-diphosphate + ATP [RHEA:18473]
  Cofactors: Mg(2+)
  Regulation: Feedback inhibited by histidine.
  Location: Cytoplasm
  Evidence for the pathway: by sequence model
Step 4 of 9: 1-(5-phosphoribosyl)-5-[(5-phosphoribosylamino)methylideneamino] imidazole-4-carboxamide isomerase, gene hisA (EFER_2107), UniProt B7LUF5, EC 5.3.1.16
  1-(5-phospho-beta-D-ribosyl)-5-[(5-phospho-beta-D-ribosylamino)methylideneamino]imidazole-4-carboxamide = 5-[(5-phospho-1-deoxy-D-ribulos-1-ylimino)methylamino]-1-(5-phospho-beta-D-ribosyl)imidazole-4-carboxamide [RHEA:15469]
  Location: Cytoplasm
  Evidence for the pathway: by sequence model
Step 5 of 9: Imidazole glycerol phosphate synthase subunit HisF, gene hisF (EFER_2108), UniProt B7LUF6, EC 4.3.2.10
  5-[(5-phospho-1-deoxy-D-ribulos-1-ylimino)methylamino]-1-(5-phospho-beta-D-ribosyl)imidazole-4-carboxamide + L-glutamine = D-erythro-1-(imidazol-4-yl)glycerol 3-phosphate + 5-amino-1-(5-phospho-beta-D-ribosyl)imidazole-4-carboxamide + L-glutamate + H(+) [RHEA:24793]
  Location: Cytoplasm
  Evidence for the pathway: by sequence model
Step 7 of 9: Histidinol-phosphate aminotransferase, gene hisC (EFER_2104), UniProt B7LUF2, EC 2.6.1.9
  L-histidinol phosphate + 2-oxoglutarate = 3-(imidazol-4-yl)-2-oxopropyl phosphate + L-glutamate [RHEA:23744]
  Cofactors: pyridoxal 5'-phosphate
  Evidence for the pathway: by sequence model
